Reaction catalysed:
- GDP + H2O = GMP + phosphate + H(+)
Rhea reactions: GDP + H2O = GMP + phosphate + H(+) (RHEA:22156)
Cofactors recorded on its proteins: Ca(2+) (3), Mg(2+) (2), Mn(2+) (1)
Pathways recorded on its proteins:
- Protein modification; protein glycosylation (5)

Swiss-Prot proteins (7 in 7 organisms):
- Aspergillus fumigatus (strain ATCC MYA-4609 / CBS 101355 / FGSC A1100 / Af293) (Neosartorya fumigata): gda1 (Q8TGG8)
- Candida albicans (strain SC5314 / ATCC MYA-2876) (Yeast): GDA1 (Q8TGH6)
- Homo sapiens (Human): ENTPD4 (Q9Y227)
- Kluyveromyces lactis (strain ATCC 8585 / CBS 2359 / DSM 70799 / NBRC 1267 / NRRL Y-1140 / WM37) (Yeast) (Candida sphaerica): GDA1 (Q9HEM6)
- Mus musculus (Mouse): Entpd4 (Q9DBT4)
- Saccharomyces cerevisiae (strain ATCC 204508 / S288c) (Baker's yeast): GDA1 (P32621)
- Schizosaccharomyces pombe (strain 972 / ATCC 24843) (Fission yeast): gdp1 (Q9UT35)

This is EC 3.6.1.42, guanosine-diphosphatase.
Other names: GDPase
Class: Hydrolases (EC 3.-.-.-) > Acting on acid anhydrides (EC 3.6.-.-) > In phosphorus-containing anhydrides (EC 3.6.1.-)
Comments:
- Also acts on UDP but not on other nucleoside diphosphates and triphosphates.
